MNXR168643: reaction in the MetaNetX namespace

Reaction: a sphingoid base (MNXM1364422) + phosphocholine (MNXM229) = a sphingosylphosphocholine (MNXM147305) + H2O (WATER)
Not balanced or not checked.

The same reaction in each source database:
- Rhea 45296: a sphingosylphosphocholine + H2O = a sphingoid base + phosphocholine + H(+)
